a 3-acetyl-(5R,7R,8R)-5,7,8-trihydroxynon-2-enoyl-[BryA polyketide synthase] (cpd48459) in ModelSEED biochemistry

formula C25H41N3O14PR2S, charge -1; SMILES *[NH2+][C@@H](COP(=O)([O-])OCC(C)(C)[C@@H](O)C(=O)NCCC(=O)NCCSC(=O)/C=C(\CC(=O)[O-])C[C@H](O)C[C@@H](O)[C@@H](C)O)C(*)=O

MetaCyc 3-Ac-Tri-OH-Nonenoyl-BryA-PKS

Formed in:
- a 3-acetyl-(3,5R,7R,8R)-3,5,7,8-tetrahydroxynonanoyl-[BryA polyketide synthase] <=> H2O + a 3-acetyl-(5R,7R,8R)-5,7,8-trihydroxynon-2-enoyl-[BryA polyketide synthase] (rxn57937)
Consumed in:
- S-Adenosyl-L-methionine + a 3-acetyl-(5R,7R,8R)-5,7,8-trihydroxynon-2-enoyl-[BryA polyketide synthase] <=> S-Adenosyl-homocysteine + a 3-methylacetyl-(5R,7R,8R)-5,7,8-trihydroxynon-2-enoyl-[BryA polyketide synthase] (rxn58219)